Rifamycin W (cpd09026) in ModelSEED biochemistry

formula C35H44NO11, charge -1, mass 654.0; SMILES C/C1=C/C=C/[C@H](C)[C@H](O)[C@@H](C)[C@@H](O)[C@@H](C)[C@H](O)[C@H](C)[C@@H](O)[C@@H](CO)/C=C(\C)C(=O)c2c([O-])c(C)c(O)c3c2C(=O)C=C(NC1=O)C3=O; InChIKey PHKOJKSYBBXXED-OCENJLCRSA-M

KEGG C12247; MetaCyc CPD-10243

Formed in:
- Protorifamycin I => Rifamycin W (rxn04450)
- 34a-Deoxy-rifamycin W => Rifamycin W (rxn04798)
- Methane + Rifamycin W-hemiacetal => Rifamycin W (rxn04799)
- 34alpha-deoxy-rifamycin W => Rifamycin W (rxn25700)
- O2 + 2 H+ + 34alpha-deoxy-rifamycin W + 2 Reduced-ferredoxins <=> H2O + Rifamycin W + 2 Oxidized-ferredoxins (rxn60505)
Consumed in:
- Rifamycin W => 4 H+ + Rifamycin Z (rxn04800)
- Rifamycin W <=> 2 H+ + Rifamycin W-hemiacetal (rxn07178)
- H+ + Rifamycin W + Acceptor <=> Rifamycin W-hemiacetal + Donor-H2 (rxn44097)
- O2 + 2 H+ + Rifamycin W + 2 Reduced-ferredoxins <=> H2O + 2 Oxidized-ferredoxins + Rif5 intermediate 1 (rxn59625)